MNXR179105: UHPB-RXN.c

Reaction: ATP + UHPB-MONOMER = ADP + PHOSPHO-UHPB
Not balanced or not checked.
Compounds:
- ATP (MNXM3; chebi:30616), C10H12N5O13P3, charge -4, SMILES NC1=NC=NC2=C1N=CN2[C@@H]1O[C@H](COP(=O)([O-])OP(=O)([O-])OP(=O)([O-])[O-])[C@@H](O)[C@H]1O
- UHPB-MONOMER (MNXM722373; seedM:cpd29612)
- ADP (MNXM40333; chebi:456216), C10H12N5O10P2, charge -3, SMILES NC1=NC=NC2=C1N=CN2[C@@H]1O[C@H](COP(=O)([O-])OP(=O)([O-])[O-])[C@@H](O)[C@H]1O
- PHOSPHO-UHPB (MNXM680551; seedM:cpd29525)

The same reaction in each source database:
- ModelSEED rxn29939 (UHPB-RXN.c): ATP + UHPB-MONOMER = ADP + PHOSPHO-UHPB
